Genome-wide analysis of polyamine biosynthesis genes in wheat reveals gene expression specificity and involvement of STRE and MYB-elements in regulating polyamines under drought
Genome-wide analysis of polyamine biosynthesis genes in wheat reveals gene expression specificity and involvement of STRE and MYB-elements in regulating polyamines under drought. Heba Talat Ebeed. BMC Genomics. 2022;23:734. PMC9618216, F1

The PAs synthesis pathway. The green colour is the PA compounds. The molecules encircled in blue lines represent the precursor or substrate for PAs biosynthesis by PA synthesizing enzymes (written in red). ACL5, thermospermine synthase; ADC, arginine decarboxylase; AIH, agmatine iminohydrolase; ODC, ornithine decarboxylase; NLP1, N-carbamoylputrescine amidohydrolase/Nitrlase like protein 1; SAMDC, S-adenosylmethionine decarboxylase; SPDS, spermidine synthase; SPMS, spermine synthase

Text mining of the figure suggests these Homo sapiens genes: AZIN2, GADL1, ODC1, SLC25A21, NUP42, HOXD13, SFTPD
